microRNA 137
KEGG ortholog K17369
Symbol: MIR137

## Pathways
MicroRNAs in cancer (map05206)

## Functional classification
KEGG Orthology (KO) > Brite Hierarchies > RNA family > Non-coding RNAs
Non-coding RNAs > Other eukaryotic RNA > Micro RNA

## Genes in model organisms
Homo sapiens (human): MIR137
Mus musculus (house mouse): Mir137
Drosophila melanogaster (fruit fly): mir-137
Rattus norvegicus (rat): Mir137

## References
Smrt RD et al. MicroRNA miR-137 regulates neuronal maturation by targeting ubiquitin ligase mind bomb-1. Stem Cells 28:1060-70 (2010) PMID:20506192
